rosmarinic acid biosynthesis I

Organisms with evidence: Mycosarcoma maydis, Streptomyces maritimus, Rhodotorula glutinis, Arabidopsis thaliana, Petunia x hybrida, Rhodopseudomonas palustris CGA009, Hypericum calycinum, Lithospermum erythrorhizon, Sphingomonas sp. SYK6, Petroselinum crispum, Prunella vulgaris, Saccharomyces cerevisiae, Tapinella panuoides, Pseudomonas aeruginosa, Homo sapiens, Rattus norvegicus, Escherichia coli str. K-12 substr. MG1655, Bacillus subtilis, Coleus scutellarioides
Source: MetaCyc

Reactions in order:
1. L-phenylalanine => cinnamate + ammonium (EC 4.3.1.25, 4.3.1.24; PHENYLALANINE-AMMONIA-LYASE-RXN)
   enzyme: phenylalanine ammonia lyase [Ustilago maydis], encoded by PAL1 (UMAG_00078); cofactors: 3,5-dihydro-5-methylidene-4H-imidazol-4-one
   enzyme: phenylalanine ammonia lyase [Streptomyces maritimus], encoded by encP (Q9KHJ9); cofactors: 3,5-dihydro-5-methylidene-4H-imidazol-4-one
   enzyme: phenylalanine ammonia lyase, gene not recorded; cofactors: 3,5-dihydro-5-methylidene-4H-imidazol-4-one
   enzyme: phenylalanine ammonia-lyase [Rhodotorula glutinis], encoded by PAL (Q2VMT1); cofactors: 3,5-dihydro-5-methylidene-4H-imidazol-4-one
   enzyme: phenylalanine ammonia lyase [Arabidopsis thaliana], encoded by PAL1
2. cinnamate + oxygen + a reduced [NADPH-hemoprotein reductase] => 4-coumarate + H2O + an oxidized [NADPH-hemoprotein reductase] (EC 1.14.14.91; TRANS-CINNAMATE-4-MONOOXYGENASE-RXN)
   enzyme: cinnamate 4-hydroxylase [Arabidopsis thaliana], encoded by CYP73A5 (At2g30490); located in endoplasmic reticulum
3. 4-coumarate + coenzyme A + ATP => (E)-4-coumaroyl-CoA + AMP + diphosphate (EC 6.2.1.12; 4-COUMARATE--COA-LIGASE-RXN)
   enzyme: 4-coumarate coenzyme A ligase [Arabidopsis thaliana], encoded by 4CL2 (At3g21240), 4CL1 (At1g51680), 4CL3 (At1g65060), 4CL5
   enzyme: 4-coumarate:CoA ligase [Petunia x hybrida], encoded by CNL (I3PB36); located in peroxisome
   enzyme: 4-coumarate-CoA ligase [Rhodopseudomonas palustris], encoded by couB (Q6N8W6); cofactors: Mg2+
   enzyme: 4-coumarate:CoA ligase [Hypericum calycinum], encoded by CNL (J9ZU73); activated by Mg2+, K+; located in peroxisome
   enzyme: 4-coumarate coenzyme A ligase [Lithospermum erythrorhizon], encoded by LE4CL-1 (Q42879); activated by Mg2+ (allosteric); located in cytosol
   enzyme: 4-coumaroyl-CoA synthetase [Sphingomonas sp. SYK6], encoded by ferA (Q8RR27)
   enzyme: 4-coumarate coenzyme A ligase, gene not recorded
   enzyme: 4-coumarate--CoA ligase [Petroselinum crispum], encoded by 4CL2 (P14913); cofactors: Mg2+
   enzyme: 4-coumarate coenzyme A ligase, gene not recorded; cofactors: Mg2+
4. (R)-3-(4-hydroxyphenyl)lactate + (E)-4-coumaroyl-CoA => 4-coumaroyl-4'-hydroxyphenyllactate + coenzyme A (EC 2.3.1.-; RXN-7626)
   enzyme: 4-coumaroyl-CoA:R(+)-3,4-dihydroxyphenyllactate 2'-O-coumaroyl-transferase, gene not recorded (protein rosmarinic acid synthase); inhibited by 3-(4-hydroxyphenyl)pyruvate, coenzyme A (noncompetitive), R(-)-3,4-dihydroxyphenyllactate, p-hydroxymercuribenzoate, rosmarinate
5. 4-coumaroyl-4'-hydroxyphenyllactate + a reduced [NADPH-hemoprotein reductase] + oxygen => 4-coumaroyl-3',4'-dihydroxyphenyllactate + an oxidized [NADPH-hemoprotein reductase] + H2O (EC 1.14.14.-; RXN-7630)
   enzyme: 4-coumaroyl-4'-hydroxyphenyllactate 3'-hydroxylase, gene not recorded (protein hydroxycinnamoyl-4'-hydroxyphenyllactate 3'-hydroxylase); inhibited by tetcyclacis, metyrapone, miconazole
6. 4-coumaroyl-3',4'-dihydroxyphenyllactate + a reduced [NADPH-hemoprotein reductase] + oxygen => rosmarinate + an oxidized [NADPH-hemoprotein reductase] + H2O (EC 1.14.14.-; RXN-7631)
   enzyme: 4-coumaroyl-3',4'-dihydroxyphenyllactate 3-hydroxylase, gene not recorded (protein 4-coumaroyl-4'-hydroxyphenyllactate 3-hydroxylase); inhibited by tetcyclacis, ancymidol, miconazole, metyrapone
7. 4-coumaroyl-4'-hydroxyphenyllactate + a reduced [NADPH-hemoprotein reductase] + oxygen => caffeoyl-4'-hydroxyphenyllactate + an oxidized [NADPH-hemoprotein reductase] + H2O (EC 1.14.14.-; RXN-7628)
   enzyme: 4-coumaroyl-4'-hydroxyphenyllactate 3-hydroxylase, gene not recorded; inhibited by miconazole, metyrapone, ancymidol, tetcyclacis
   enzyme: 4-coumaroyl-4'-hydroxyphenyllactate 3-hydroxylase, gene not recorded; activated by (-)-methyl jasmonate
   enzyme: 4-coumaroyl-4'-hydroxyphenyllactate 3-hydroxylase [Lithospermum erythrorhizon], encoded by CYP98A6
   follows step 4
8. caffeoyl-4'-hydroxyphenyllactate + a reduced [NADPH-hemoprotein reductase] + oxygen => rosmarinate + an oxidized [NADPH-hemoprotein reductase] + H2O (EC 1.14.14.-; RXN-7629)
   enzyme: caffeoyl-4'-hydroxyphenyllactate 3'-hydroxylase, gene not recorded (protein hydroxycinnamoyl-4'-hydroxyphenyllactate 3'-hydroxylase); inhibited by miconazole, tetcyclacis, metyrapone
9. L-tyrosine + 2-oxoglutarate <=> 3-(4-hydroxyphenyl)pyruvate + L-glutamate (EC 2.6.1.1, 2.6.1.57, 2.6.1.5, 2.6.1.27; TYROSINE-AMINOTRANSFERASE-RXN)
   enzyme: tyrosine aminotransferase [Prunella vulgaris], encoded by tat (A0A0U1ZFM1); cofactors: pyridoxal 5'-phosphate; located in cytosol
   enzyme: L-tyrosine transaminase, gene not recorded; activated by pyridoxal 5'-phosphate
   enzyme: L-tyrosine:2-oxoglutarate aminotransferase [Saccharomyces cerevisiae], encoded by ARO8 (YGL202W); cofactors: pyridoxal 5'-phosphate
   enzyme: L-tyrosine:2-oxoglutarate aminotransferase [Tapinella panuoides], encoded by atrD (B7STY2)
   enzyme: tyrosine aminotransferase [Pseudomonas aeruginosa], encoded by phhC (PA0870)
   enzyme: L-tyrosine:2-oxoglutarate aminotransferase [Saccharomyces cerevisiae], encoded by ARO9 (YHR137W)
   enzyme: L-tyrosine:2-oxoglutarate aminotransferase [Arabidopsis thaliana], encoded by TAA1 (At1g70560); located in cytoplasm
   enzyme: tyrosine aminotransferase, gene not recorded (protein subunit TAT 2); inhibited by α-aminooxy-β-phenylpropionate, (R)-3-(3,4-dihydroxyphenyl)lactate, carboxymethoxylamine
   enzyme: tyrosine aminotransferase [Homo sapiens], encoded by TAT (P17735); cofactors: pyridoxal 5'-phosphate
   enzyme: tyrosine aminotransferase [Rattus norvegicus], encoded by Tat (P04694); cofactors: pyridoxal 5'-phosphate
   enzyme: tyrosine aminotransferase [Escherichia coli], encoded by aspC (b0928); located in cytosol
   enzyme: tyrosine aminotransferase [Escherichia coli], encoded by tyrB (b4054); cofactors: pyridoxal 5'-phosphate; inhibited by 3-methyl-2-oxobutanoate, L-leucine, L-tyrosine; located in cytosol
   enzyme: tyrosine aminotransferase, gene not recorded (protein subunits of TAT1); inhibited by (R)-3-(3,4-dihydroxyphenyl)lactate, α-aminooxy-β-phenylpropionate, carboxymethoxylamine
   enzyme: tyrosine aminotransferase [Bacillus subtilis], encoded by aroJ
10. 3-(4-hydroxyphenyl)pyruvate + NAD(P)H + H+ => (R)-3-(4-hydroxyphenyl)lactate + NAD(P)+ (EC 1.1.1.237; 1.1.1.222-RXN)
   enzyme: (R+)-3-(4-hydroxyphenyl)lactate:NADP+ oxidoreductase [Solenostemon scutellarioides], encoded by HPPR (Q65CJ7); inhibited by (E)-4-coumaroyl-CoA, pyruvate (competitive), rosmarinate (competitive)

Genes (25): PAL1, encP, PAL, CYP73A5, 4CL2, CNL, couB, 4CL1, LE4CL-1, ferA, 4CL3, 4CL5, CYP98A6, tat, ARO8, atrD, phhC, ARO9, TAA1, TAT, Tat, aspC, tyrB, aroJ, HPPR

Identifier: PWY-5048
Pathway class: Rosmarinate Biosynthesis
Part of: superpathway of rosmarinic acid biosynthesis
Linked pathways: L-tyrosine -> rosmarinic acid biosynthesis II -> L-tyrosine biosynthesis II
Expected taxonomic range: Tracheophyta
Expected taxonomic range: Tracheophyta
